Entropy Perspectives of Molecular and Evolutionary Biology
Entropy Perspectives of Molecular and Evolutionary Biology. Bartolomé Sabater. Int J Mol Sci. 2022 Apr;23(8):4098. PMC9029946, F3

(A) Phospho-fructose-kinase (PFK) and fructose 1,6-bisphosphatase (FbisPase) would provide a futile metabolic cycle in glycolysis and glycogenesis consuming ATP and producing entropy. Strict metabolic controls ensure that they do not function simultaneously. (B) Biosynthetic pathway for the synthesis of L-ascorbic acid. Anthropoid primates lack the enzyme L-gulono-γ-lactone oxidase.
